Curated chemical-gene interactions, Comparative Toxicogenomics Database
Organism: Neohelice granulata

Interactions in context:
- the compound inhibits the reaction [Methyl Parathion results in increased activity of CAT protein] (PMID 16675014)

Compound: sesamol (MeSH C025583)
